MNXR150595: protein O-GlcNAc transferase

Reaction: UDP + H(+) + an N-acetyl-beta-D-glucosaminyl-L-serine-[protein] = UDP-N-acetyl-alpha-D-glucosamine + a [protein]-L-serine
Mass and charge balanced.
Compounds:
- UDP (MNXM1102128; chebi:58223), C9H11N2O12P2, charge -3, SMILES O=C1C=CN([C@@H]2O[C@H](COP(=O)([O-])OP(=O)([O-])[O-])[C@@H](O)[C@H]2O)C(=O)N1
- H(+) (MNXM1; mnx:PROTON), H, charge 1, SMILES [H+]
- an N-acetyl-beta-D-glucosaminyl-L-serine-[protein] (MNXM727790; metacycM:Protein-N-acetyl-D-glucosamin-L-serine), C11H18N2O7*2, charge 0, SMILES [*]NC(CO[C@@H]1O[C@H](CO)[C@@H](O)[C@H](O)[C@H]1NC(C)=O)C([*])=O
- UDP-N-acetyl-alpha-D-glucosamine (MNXM1104529; chebi:57705), C17H25N3O17P2, charge -2, SMILES CC(=O)N[C@H]1[C@@H](OP(=O)([O-])OP(=O)([O-])OC[C@H]2O[C@@H](N3C=CC(=O)NC3=O)[C@H](O)[C@@H]2O)O[C@H](CO)[C@@H](O)[C@@H]1O
- a [protein]-L-serine (MNXM728742; metacycM:Protein-L-serines), C3H5NO2*2, charge 0, SMILES [*]N[C@@H](CO)C([*])=O
EC numbers: 2.4.1.255 (protein O-GlcNAc transferase)

The same reaction in each source database:
- MetaCyc RXN-11889: UDP-N-acetyl-alpha-D-glucosamine + a [protein]-L-serine => UDP + an N-acetyl-beta-D-glucosaminyl-L-serine-[protein] + H+
